ERCC1: pathway-derived functional interactions
Reactome functional interaction network. Organism: Homo sapiens.

- ERCC1 acts on [catalysis, same complex, shared input] RFC2, RFC3, RFC4, RFC5, RPA1, RPA2, RPA3.
- ERCC1 acts on [catalysis] ATM, ATR, ATRIP, BARD1, BLM, BRCA1, BRIP1, DNA2, EXO1, HUS1, KAT5, MRE11, NBN, RAD1, RAD17, RAD50, RAD51, RAD52, RAD9A, RAD9B, RBBP8, RHNO1, RMI1, RMI2, TOP3A, TOPBP1, WRN.
- ERCC1 is acted on by [catalysis] USP45.
- ERCC1 is acted on by [expression control] BCL3, FOS, GTF2B, JUN, NFKB1, PAX5, STAT3, ZEB1.
- ERCC1 is functionally linked, without direction, to [same complex, shared input] AQR, CCNH, CDK7, CENPS, CENPX, CHD1L, CUL4A, CUL4B, DCLRE1A, DDB1, DDB2, EME1, ERCC2, ERCC3, ERCC4, ERCC5, ERCC6, ERCC8, FAAP100, FAAP20, FAAP24, FAN1, FANCA, FANCB, FANCC, FANCD2, FANCE, FANCF, FANCG, FANCI, FANCL, FANCM, GTF2H1, GTF2H2, GTF2H3, GTF2H4, GTF2H5, ISY1, MNAT1, MUS81, PARP1, PCNA, POLD1, POLD2, POLD3, POLD4, POLK, POLR2A, POLR2B, POLR2C, POLR2D, POLR2E, POLR2F, POLR2G, POLR2H, POLR2I, POLR2J, POLR2K, POLR2L, PPIE, PRPF19, RBX1, RFC1, RPS27A, SLX1A, SLX4, TCEA1, UBA52, UBB, UBC, USP7, UVSSA, XAB2, XPA, ZNF830.
- ERCC1 is inhibited by (-) [inhibition] USP1, WDR48.